# TPP regulon

Organism: Bradyrhizobium sp. BTAi1
Source: RegPrecise 3
Regulator type: RNA regulatory element
Size: 2 genes in 1 operons
Method: comparative genomics reconstruction; positions are relative to the first gene's start codon

Regulated operons:
- thiO-thiS. Element: CGCGTTCCGAGGGGA... at -97 (score 68.2). Genes: thiO (BBta_6222): Glycine oxidase ThiO (EC 1.4.3.19); thiS (BBta_6223): Thiamine biosynthesis protein ThiS.

Biological process: Thiamine biosynthesis
Effector: Thiamine pyrophosphate
Regulator family: RF00059
Regulog: TPP - Rhizobiales
